Reactions with no subsystem in Saccharomyces cerevisiae S288C (part 9 of 15)
Subsystem of Dikicioglu2018 - Genome-scale metabolic model of Saccharomyces cerevisiae including comprehensive iron metabolism network (BioModels MODEL1709260000), a genome-scale metabolic model of Saccharomyces cerevisiae S288C. It holds 1799 reactions and 382 genes.

941. MLCL (2-18:1, 3-16:1, 4-18:1):PC (1-18:1, 2-18:1) acyltransferase, mitochondrial membrane (r_2715)
   monolysocardiolipin (2-18:1, 3-16:1, 4-18:1) + phosphatidylcholine (1-18:1, 2-18:1) <-> cardiolipin (1-18:1, 2-18:1, 3-16:1, 4-18:1) + 1-acylglycerophosphocholine (18:1)  (mitochondrial membrane)
   Genes: TAZ1 [YPR140W]
   Evidence: PMID 22345606

942. MLCL (1-16:0, 2-16:1, 4-16:1):PC (1-18:1, 2-18:1) acyltransferase, mitochondrial membrane (r_2723)
   monolysocardiolipin (1-16:0, 2-16:1, 4-16:1) + phosphatidylcholine (1-18:1, 2-18:1) <-> cardiolipin (1-16:0, 2-16:1, 3-18:1, 4-16:1) + 1-acylglycerophosphocholine (18:1)  (mitochondrial membrane)
   Genes: TAZ1 [YPR140W]
   Evidence: PMID 22345606

943. CL (1-16:0, 2-16:1, 3-18:1, 4-16:1) phospholipase (1-position), mitochondrial membrane (r_2587)
   cardiolipin (1-16:0, 2-16:1, 3-18:1, 4-16:1) + H2O -> monolysocardiolipin (2-16:1, 3-18:1, 4-16:1) + palmitate + H+  (mitochondrial membrane)
   Genes: CLD1 [YGR110W]
   Evidence: PMID 22345606

944. MLCL (1-16:0, 2-16:1, 4-16:1):PC (1-16:0, 2-18:1) acyltransferase, mitochondrial membrane (r_2720)
   monolysocardiolipin (1-16:0, 2-16:1, 4-16:1) + phosphatidylcholine (1-16:0, 2-18:1) <-> cardiolipin (1-16:0, 2-16:1, 3-18:1, 4-16:1) + 1-acylglycerophosphocholine (16:0)  (mitochondrial membrane)
   Genes: TAZ1 [YPR140W]
   Evidence: PMID 22345606

945. MLCL (1-16:0, 2-16:1, 4-16:1):PC (1-16:1, 2-18:1) acyltransferase, mitochondrial membrane (r_2721)
   monolysocardiolipin (1-16:0, 2-16:1, 4-16:1) + phosphatidylcholine (1-16:1, 2-18:1) <-> cardiolipin (1-16:0, 2-16:1, 3-18:1, 4-16:1) + 1-acylglycerophosphocholine (16:1)  (mitochondrial membrane)
   Genes: TAZ1 [YPR140W]
   Evidence: PMID 22345606

946. MLCL (1-16:0, 2-16:1, 4-16:1):PC (1-18:0, 2-18:1) acyltransferase, mitochondrial membrane (r_2722)
   monolysocardiolipin (1-16:0, 2-16:1, 4-16:1) + phosphatidylcholine (1-18:0, 2-18:1) <-> cardiolipin (1-16:0, 2-16:1, 3-18:1, 4-16:1) + 1-acylglycerophosphocholine (18:0)  (mitochondrial membrane)
   Genes: TAZ1 [YPR140W]
   Evidence: PMID 22345606

947. MLCL (1-16:0, 2-16:1, 4-18:1):PC (1-18:0, 2-16:1) acyltransferase, mitochondrial membrane (r_2726)
   monolysocardiolipin (1-16:0, 2-16:1, 4-18:1) + phosphatidylcholine (1-18:0, 2-16:1) <-> cardiolipin (1-16:0, 2-16:1, 3-16:1, 4-18:1) + 1-acylglycerophosphocholine (18:0)  (mitochondrial membrane)
   Genes: TAZ1 [YPR140W]
   Evidence: PMID 22345606

948. CL (1-16:0, 2-16:1, 3-16:1, 4-18:1) phospholipase (1-position), mitochondrial membrane (r_2589)
   cardiolipin (1-16:0, 2-16:1, 3-16:1, 4-18:1) + H2O -> monolysocardiolipin (2-16:1, 3-16:1, 4-18:1) + palmitate + H+  (mitochondrial membrane)
   Genes: CLD1 [YGR110W]
   Evidence: PMID 22345606

949. MLCL (1-16:0, 2-16:1, 4-18:1):PC (1-16:0, 2-16:1) acyltransferase, mitochondrial membrane (r_2724)
   monolysocardiolipin (1-16:0, 2-16:1, 4-18:1) + phosphatidylcholine (1-16:0, 2-16:1) <-> cardiolipin (1-16:0, 2-16:1, 3-16:1, 4-18:1) + 1-acylglycerophosphocholine (16:0)  (mitochondrial membrane)
   Genes: TAZ1 [YPR140W]
   Evidence: PMID 22345606

950. MLCL (1-16:0, 2-16:1, 4-18:1):PC (1-16:1, 2-16:1) acyltransferase, mitochondrial membrane (r_2725)
   monolysocardiolipin (1-16:0, 2-16:1, 4-18:1) + phosphatidylcholine (1-16:1, 2-16:1) <-> cardiolipin (1-16:0, 2-16:1, 3-16:1, 4-18:1) + 1-acylglycerophosphocholine (16:1)  (mitochondrial membrane)
   Genes: TAZ1 [YPR140W]
   Evidence: PMID 22345606

951. MLCL (1-16:0, 2-16:1, 4-18:1):PC (1-18:1, 2-16:1) acyltransferase, mitochondrial membrane (r_2727)
   monolysocardiolipin (1-16:0, 2-16:1, 4-18:1) + phosphatidylcholine (1-18:1, 2-16:1) <-> cardiolipin (1-16:0, 2-16:1, 3-16:1, 4-18:1) + 1-acylglycerophosphocholine (18:1)  (mitochondrial membrane)
   Genes: TAZ1 [YPR140W]
   Evidence: PMID 22345606

952. MLCL (1-16:0, 2-16:1, 4-18:1):PC (1-18:1, 2-18:1) acyltransferase, mitochondrial membrane (r_2731)
   monolysocardiolipin (1-16:0, 2-16:1, 4-18:1) + phosphatidylcholine (1-18:1, 2-18:1) <-> cardiolipin (1-16:0, 2-16:1, 3-18:1, 4-18:1) + 1-acylglycerophosphocholine (18:1)  (mitochondrial membrane)
   Genes: TAZ1 [YPR140W]
   Evidence: PMID 22345606

953. MLCL (1-16:1, 2-16:1, 4-18:1):PC (1-18:1, 2-18:1) acyltransferase, mitochondrial membrane (r_2747)
   monolysocardiolipin (1-16:1, 2-16:1, 4-18:1) + phosphatidylcholine (1-18:1, 2-18:1) <-> cardiolipin (1-16:1, 2-16:1, 3-18:1, 4-18:1) + 1-acylglycerophosphocholine (18:1)  (mitochondrial membrane)
   Genes: TAZ1 [YPR140W]
   Evidence: PMID 22345606

954. MLCL (1-18:0, 2-16:1, 4-16:1):PC (1-18:1, 2-16:1) acyltransferase, mitochondrial membrane (r_2751)
   monolysocardiolipin (1-18:0, 2-16:1, 4-16:1) + phosphatidylcholine (1-18:1, 2-16:1) <-> cardiolipin (1-18:0, 2-16:1, 3-16:1, 4-16:1) + 1-acylglycerophosphocholine (18:1)  (mitochondrial membrane)
   Genes: TAZ1 [YPR140W]
   Evidence: PMID 22345606

955. CL (1-18:0, 2-16:1, 3-16:1, 4-16:1) phospholipase (1-position), mitochondrial membrane (r_2591)
   cardiolipin (1-18:0, 2-16:1, 3-16:1, 4-16:1) + H2O -> monolysocardiolipin (2-16:1, 3-16:1, 4-16:1) + stearate + H+  (mitochondrial membrane)
   Genes: CLD1 [YGR110W]
   Evidence: PMID 22345606

956. MLCL (1-18:0, 2-16:1, 4-16:1):PC (1-16:0, 2-16:1) acyltransferase, mitochondrial membrane (r_2748)
   monolysocardiolipin (1-18:0, 2-16:1, 4-16:1) + phosphatidylcholine (1-16:0, 2-16:1) <-> cardiolipin (1-18:0, 2-16:1, 3-16:1, 4-16:1) + 1-acylglycerophosphocholine (16:0)  (mitochondrial membrane)
   Genes: TAZ1 [YPR140W]
   Evidence: PMID 22345606

957. MLCL (1-18:0, 2-16:1, 4-16:1):PC (1-16:1, 2-16:1) acyltransferase, mitochondrial membrane (r_2749)
   monolysocardiolipin (1-18:0, 2-16:1, 4-16:1) + phosphatidylcholine (1-16:1, 2-16:1) <-> cardiolipin (1-18:0, 2-16:1, 3-16:1, 4-16:1) + 1-acylglycerophosphocholine (16:1)  (mitochondrial membrane)
   Genes: TAZ1 [YPR140W]
   Evidence: PMID 22345606

958. MLCL (1-18:0, 2-16:1, 4-16:1):PC (1-18:0, 2-16:1) acyltransferase, mitochondrial membrane (r_2750)
   monolysocardiolipin (1-18:0, 2-16:1, 4-16:1) + phosphatidylcholine (1-18:0, 2-16:1) <-> cardiolipin (1-18:0, 2-16:1, 3-16:1, 4-16:1) + 1-acylglycerophosphocholine (18:0)  (mitochondrial membrane)
   Genes: TAZ1 [YPR140W]
   Evidence: PMID 22345606

959. MLCL (1-16:0, 2-16:1, 4-18:1):PC (1-18:0, 2-18:1) acyltransferase, mitochondrial membrane (r_2730)
   monolysocardiolipin (1-16:0, 2-16:1, 4-18:1) + phosphatidylcholine (1-18:0, 2-18:1) <-> cardiolipin (1-16:0, 2-16:1, 3-18:1, 4-18:1) + 1-acylglycerophosphocholine (18:0)  (mitochondrial membrane)
   Genes: TAZ1 [YPR140W]
   Evidence: PMID 22345606

960. MLCL (1-16:1, 2-16:1, 4-18:1):PC (1-18:0, 2-18:1) acyltransferase, mitochondrial membrane (r_2746)
   monolysocardiolipin (1-16:1, 2-16:1, 4-18:1) + phosphatidylcholine (1-18:0, 2-18:1) <-> cardiolipin (1-16:1, 2-16:1, 3-18:1, 4-18:1) + 1-acylglycerophosphocholine (18:0)  (mitochondrial membrane)
   Genes: TAZ1 [YPR140W]
   Evidence: PMID 22345606

961. MLCL (1-18:0, 2-16:1, 4-16:1):PC (1-18:0, 2-18:1) acyltransferase, mitochondrial membrane (r_2754)
   monolysocardiolipin (1-18:0, 2-16:1, 4-16:1) + phosphatidylcholine (1-18:0, 2-18:1) <-> cardiolipin (1-18:0, 2-16:1, 3-18:1, 4-16:1) + 1-acylglycerophosphocholine (18:0)  (mitochondrial membrane)
   Genes: TAZ1 [YPR140W]
   Evidence: PMID 22345606

962. CL (1-18:0, 2-16:1, 3-18:1, 4-16:1) phospholipase (1-position), mitochondrial membrane (r_2593)
   cardiolipin (1-18:0, 2-16:1, 3-18:1, 4-16:1) + H2O -> monolysocardiolipin (2-16:1, 3-18:1, 4-16:1) + stearate + H+  (mitochondrial membrane)
   Genes: CLD1 [YGR110W]
   Evidence: PMID 22345606

963. MLCL (1-18:0, 2-16:1, 4-16:1):PC (1-16:0, 2-18:1) acyltransferase, mitochondrial membrane (r_2752)
   monolysocardiolipin (1-18:0, 2-16:1, 4-16:1) + phosphatidylcholine (1-16:0, 2-18:1) <-> cardiolipin (1-18:0, 2-16:1, 3-18:1, 4-16:1) + 1-acylglycerophosphocholine (16:0)  (mitochondrial membrane)
   Genes: TAZ1 [YPR140W]
   Evidence: PMID 22345606

964. MLCL (1-18:0, 2-16:1, 4-16:1):PC (1-16:1, 2-18:1) acyltransferase, mitochondrial membrane (r_2753)
   monolysocardiolipin (1-18:0, 2-16:1, 4-16:1) + phosphatidylcholine (1-16:1, 2-18:1) <-> cardiolipin (1-18:0, 2-16:1, 3-18:1, 4-16:1) + 1-acylglycerophosphocholine (16:1)  (mitochondrial membrane)
   Genes: TAZ1 [YPR140W]
   Evidence: PMID 22345606

965. MLCL (1-18:0, 2-16:1, 4-16:1):PC (1-18:1, 2-18:1) acyltransferase, mitochondrial membrane (r_2755)
   monolysocardiolipin (1-18:0, 2-16:1, 4-16:1) + phosphatidylcholine (1-18:1, 2-18:1) <-> cardiolipin (1-18:0, 2-16:1, 3-18:1, 4-16:1) + 1-acylglycerophosphocholine (18:1)  (mitochondrial membrane)
   Genes: TAZ1 [YPR140W]
   Evidence: PMID 22345606

966. MLCL (1-18:0, 2-16:1, 4-18:1):PC (1-18:1, 2-16:1) acyltransferase, mitochondrial membrane (r_2759)
   monolysocardiolipin (1-18:0, 2-16:1, 4-18:1) + phosphatidylcholine (1-18:1, 2-16:1) <-> cardiolipin (1-18:0, 2-16:1, 3-16:1, 4-18:1) + 1-acylglycerophosphocholine (18:1)  (mitochondrial membrane)
   Genes: TAZ1 [YPR140W]
   Evidence: PMID 22345606

967. CL (1-18:0, 2-16:1, 3-16:1, 4-18:1) phospholipase (1-position), mitochondrial membrane (r_2595)
   cardiolipin (1-18:0, 2-16:1, 3-16:1, 4-18:1) + H2O -> monolysocardiolipin (2-16:1, 3-16:1, 4-18:1) + stearate + H+  (mitochondrial membrane)
   Genes: CLD1 [YGR110W]
   Evidence: PMID 22345606

968. MLCL (1-18:0, 2-16:1, 4-18:1):PC (1-16:0, 2-16:1) acyltransferase, mitochondrial membrane (r_2756)
   monolysocardiolipin (1-18:0, 2-16:1, 4-18:1) + phosphatidylcholine (1-16:0, 2-16:1) <-> cardiolipin (1-18:0, 2-16:1, 3-16:1, 4-18:1) + 1-acylglycerophosphocholine (16:0)  (mitochondrial membrane)
   Genes: TAZ1 [YPR140W]
   Evidence: PMID 22345606

969. MLCL (1-18:0, 2-16:1, 4-18:1):PC (1-16:1, 2-16:1) acyltransferase, mitochondrial membrane (r_2757)
   monolysocardiolipin (1-18:0, 2-16:1, 4-18:1) + phosphatidylcholine (1-16:1, 2-16:1) <-> cardiolipin (1-18:0, 2-16:1, 3-16:1, 4-18:1) + 1-acylglycerophosphocholine (16:1)  (mitochondrial membrane)
   Genes: TAZ1 [YPR140W]
   Evidence: PMID 22345606

970. MLCL (1-18:0, 2-16:1, 4-18:1):PC (1-18:0, 2-16:1) acyltransferase, mitochondrial membrane (r_2758)
   monolysocardiolipin (1-18:0, 2-16:1, 4-18:1) + phosphatidylcholine (1-18:0, 2-16:1) <-> cardiolipin (1-18:0, 2-16:1, 3-16:1, 4-18:1) + 1-acylglycerophosphocholine (18:0)  (mitochondrial membrane)
   Genes: TAZ1 [YPR140W]
   Evidence: PMID 22345606

971. MLCL (1-18:0, 2-16:1, 4-18:1):PC (1-18:0, 2-18:1) acyltransferase, mitochondrial membrane (r_2762)
   monolysocardiolipin (1-18:0, 2-16:1, 4-18:1) + phosphatidylcholine (1-18:0, 2-18:1) <-> cardiolipin (1-18:0, 2-16:1, 3-18:1, 4-18:1) + 1-acylglycerophosphocholine (18:0)  (mitochondrial membrane)
   Genes: TAZ1 [YPR140W]
   Evidence: PMID 22345606

972. MLCL (1-18:1, 2-16:1, 4-18:1):PC (1-18:0, 2-18:1) acyltransferase, mitochondrial membrane (r_2778)
   monolysocardiolipin (1-18:1, 2-16:1, 4-18:1) + phosphatidylcholine (1-18:0, 2-18:1) <-> cardiolipin (1-18:1, 2-16:1, 3-18:1, 4-18:1) + 1-acylglycerophosphocholine (18:0)  (mitochondrial membrane)
   Genes: TAZ1 [YPR140W]
   Evidence: PMID 22345606

973. MLCL (1-16:0, 2-18:1, 4-16:1):PC (1-18:0, 2-16:1) acyltransferase, mitochondrial membrane (r_2782)
   monolysocardiolipin (1-16:0, 2-18:1, 4-16:1) + phosphatidylcholine (1-18:0, 2-16:1) <-> cardiolipin (1-16:0, 2-18:1, 3-16:1, 4-16:1) + 1-acylglycerophosphocholine (18:0)  (mitochondrial membrane)
   Genes: TAZ1 [YPR140W]
   Evidence: PMID 22345606

974. CL (1-16:0, 2-18:1, 3-16:1, 4-16:1) phospholipase (1-position), mitochondrial membrane (r_2597)
   cardiolipin (1-16:0, 2-18:1, 3-16:1, 4-16:1) + H2O -> monolysocardiolipin (2-18:1, 3-16:1, 4-16:1) + palmitate + H+  (mitochondrial membrane)
   Genes: CLD1 [YGR110W]
   Evidence: PMID 22345606

975. MLCL (2-18:1, 3-16:1, 4-16:1):PC (1-16:0, 2-18:1) acyltransferase, mitochondrial membrane (r_2680)
   monolysocardiolipin (2-18:1, 3-16:1, 4-16:1) + phosphatidylcholine (1-16:0, 2-18:1) <-> cardiolipin (1-18:1, 2-18:1, 3-16:1, 4-16:1) + 1-acylglycerophosphocholine (16:0)  (mitochondrial membrane)
   Genes: TAZ1 [YPR140W]
   Evidence: PMID 22345606

976. MLCL (2-18:1, 3-16:0, 4-16:1):PC (1-16:0, 2-18:1) acyltransferase, mitochondrial membrane (r_2672)
   monolysocardiolipin (2-18:1, 3-16:0, 4-16:1) + phosphatidylcholine (1-16:0, 2-18:1) <-> cardiolipin (1-18:1, 2-18:1, 3-16:0, 4-16:1) + 1-acylglycerophosphocholine (16:0)  (mitochondrial membrane)
   Genes: TAZ1 [YPR140W]
   Evidence: PMID 22345606

977. MLCL (2-18:1, 3-18:0, 4-16:1):PC (1-16:0, 2-18:1) acyltransferase, mitochondrial membrane (r_2688)
   monolysocardiolipin (2-18:1, 3-18:0, 4-16:1) + phosphatidylcholine (1-16:0, 2-18:1) <-> cardiolipin (1-18:1, 2-18:1, 3-18:0, 4-16:1) + 1-acylglycerophosphocholine (16:0)  (mitochondrial membrane)
   Genes: TAZ1 [YPR140W]
   Evidence: PMID 22345606

978. MLCL (2-18:1, 3-18:1, 4-16:1):PC (1-16:0, 2-18:1) acyltransferase, mitochondrial membrane (r_2696)
   monolysocardiolipin (2-18:1, 3-18:1, 4-16:1) + phosphatidylcholine (1-16:0, 2-18:1) <-> cardiolipin (1-18:1, 2-18:1, 3-18:1, 4-16:1) + 1-acylglycerophosphocholine (16:0)  (mitochondrial membrane)
   Genes: TAZ1 [YPR140W]
   Evidence: PMID 22345606

979. MLCL (2-18:1, 3-16:0, 4-18:1):PC (1-16:0, 2-18:1) acyltransferase, mitochondrial membrane (r_2704)
   monolysocardiolipin (2-18:1, 3-16:0, 4-18:1) + phosphatidylcholine (1-16:0, 2-18:1) <-> cardiolipin (1-18:1, 2-18:1, 3-16:0, 4-18:1) + 1-acylglycerophosphocholine (16:0)  (mitochondrial membrane)
   Genes: TAZ1 [YPR140W]
   Evidence: PMID 22345606

980. MLCL (2-18:1, 3-16:1, 4-18:1):PC (1-16:0, 2-18:1) acyltransferase, mitochondrial membrane (r_2712)
   monolysocardiolipin (2-18:1, 3-16:1, 4-18:1) + phosphatidylcholine (1-16:0, 2-18:1) <-> cardiolipin (1-18:1, 2-18:1, 3-16:1, 4-18:1) + 1-acylglycerophosphocholine (16:0)  (mitochondrial membrane)
   Genes: TAZ1 [YPR140W]
   Evidence: PMID 22345606

981. MLCL (1-16:0, 2-16:1, 4-18:1):PC (1-16:0, 2-18:1) acyltransferase, mitochondrial membrane (r_2728)
   monolysocardiolipin (1-16:0, 2-16:1, 4-18:1) + phosphatidylcholine (1-16:0, 2-18:1) <-> cardiolipin (1-16:0, 2-16:1, 3-18:1, 4-18:1) + 1-acylglycerophosphocholine (16:0)  (mitochondrial membrane)
   Genes: TAZ1 [YPR140W]
   Evidence: PMID 22345606

982. MLCL (1-16:1, 2-16:1, 4-18:1):PC (1-16:0, 2-18:1) acyltransferase, mitochondrial membrane (r_2744)
   monolysocardiolipin (1-16:1, 2-16:1, 4-18:1) + phosphatidylcholine (1-16:0, 2-18:1) <-> cardiolipin (1-16:1, 2-16:1, 3-18:1, 4-18:1) + 1-acylglycerophosphocholine (16:0)  (mitochondrial membrane)
   Genes: TAZ1 [YPR140W]
   Evidence: PMID 22345606

983. MLCL (1-18:0, 2-16:1, 4-18:1):PC (1-16:0, 2-18:1) acyltransferase, mitochondrial membrane (r_2760)
   monolysocardiolipin (1-18:0, 2-16:1, 4-18:1) + phosphatidylcholine (1-16:0, 2-18:1) <-> cardiolipin (1-18:0, 2-16:1, 3-18:1, 4-18:1) + 1-acylglycerophosphocholine (16:0)  (mitochondrial membrane)
   Genes: TAZ1 [YPR140W]
   Evidence: PMID 22345606

984. MLCL (1-18:1, 2-16:1, 4-18:1):PC (1-16:0, 2-18:1) acyltransferase, mitochondrial membrane (r_2776)
   monolysocardiolipin (1-18:1, 2-16:1, 4-18:1) + phosphatidylcholine (1-16:0, 2-18:1) <-> cardiolipin (1-18:1, 2-16:1, 3-18:1, 4-18:1) + 1-acylglycerophosphocholine (16:0)  (mitochondrial membrane)
   Genes: TAZ1 [YPR140W]
   Evidence: PMID 22345606

985. MLCL (1-16:0, 2-18:1, 4-16:1):PC (1-16:0, 2-16:1) acyltransferase, mitochondrial membrane (r_2780)
   monolysocardiolipin (1-16:0, 2-18:1, 4-16:1) + phosphatidylcholine (1-16:0, 2-16:1) <-> cardiolipin (1-16:0, 2-18:1, 3-16:1, 4-16:1) + 1-acylglycerophosphocholine (16:0)  (mitochondrial membrane)
   Genes: TAZ1 [YPR140W]
   Evidence: PMID 22345606

986. MLCL (1-16:0, 2-18:1, 4-16:1):PC (1-16:1, 2-16:1) acyltransferase, mitochondrial membrane (r_2781)
   monolysocardiolipin (1-16:0, 2-18:1, 4-16:1) + phosphatidylcholine (1-16:1, 2-16:1) <-> cardiolipin (1-16:0, 2-18:1, 3-16:1, 4-16:1) + 1-acylglycerophosphocholine (16:1)  (mitochondrial membrane)
   Genes: TAZ1 [YPR140W]
   Evidence: PMID 22345606

987. MLCL (1-16:0, 2-18:1, 4-16:1):PC (1-18:1, 2-16:1) acyltransferase, mitochondrial membrane (r_2783)
   monolysocardiolipin (1-16:0, 2-18:1, 4-16:1) + phosphatidylcholine (1-18:1, 2-16:1) <-> cardiolipin (1-16:0, 2-18:1, 3-16:1, 4-16:1) + 1-acylglycerophosphocholine (18:1)  (mitochondrial membrane)
   Genes: TAZ1 [YPR140W]
   Evidence: PMID 22345606

988. MLCL (1-18:0, 2-16:1, 4-18:1):PC (1-18:1, 2-18:1) acyltransferase, mitochondrial membrane (r_2763)
   monolysocardiolipin (1-18:0, 2-16:1, 4-18:1) + phosphatidylcholine (1-18:1, 2-18:1) <-> cardiolipin (1-18:0, 2-16:1, 3-18:1, 4-18:1) + 1-acylglycerophosphocholine (18:1)  (mitochondrial membrane)
   Genes: TAZ1 [YPR140W]
   Evidence: PMID 22345606

989. MLCL (1-18:1, 2-16:1, 4-18:1):PC (1-18:1, 2-18:1) acyltransferase, mitochondrial membrane (r_2779)
   monolysocardiolipin (1-18:1, 2-16:1, 4-18:1) + phosphatidylcholine (1-18:1, 2-18:1) <-> cardiolipin (1-18:1, 2-16:1, 3-18:1, 4-18:1) + 1-acylglycerophosphocholine (18:1)  (mitochondrial membrane)
   Genes: TAZ1 [YPR140W]
   Evidence: PMID 22345606

990. MLCL (1-16:0, 2-18:1, 4-16:1):PC (1-18:1, 2-18:1) acyltransferase, mitochondrial membrane (r_2787)
   monolysocardiolipin (1-16:0, 2-18:1, 4-16:1) + phosphatidylcholine (1-18:1, 2-18:1) <-> cardiolipin (1-16:0, 2-18:1, 3-18:1, 4-16:1) + 1-acylglycerophosphocholine (18:1)  (mitochondrial membrane)
   Genes: TAZ1 [YPR140W]
   Evidence: PMID 22345606

991. CL (1-16:0, 2-18:1, 3-18:1, 4-16:1) phospholipase (1-position), mitochondrial membrane (r_2599)
   cardiolipin (1-16:0, 2-18:1, 3-18:1, 4-16:1) + H2O -> monolysocardiolipin (2-18:1, 3-18:1, 4-16:1) + palmitate + H+  (mitochondrial membrane)
   Genes: CLD1 [YGR110W]
   Evidence: PMID 22345606

992. MLCL (1-16:0, 2-18:1, 4-16:1):PC (1-16:0, 2-18:1) acyltransferase, mitochondrial membrane (r_2784)
   monolysocardiolipin (1-16:0, 2-18:1, 4-16:1) + phosphatidylcholine (1-16:0, 2-18:1) <-> cardiolipin (1-16:0, 2-18:1, 3-18:1, 4-16:1) + 1-acylglycerophosphocholine (16:0)  (mitochondrial membrane)
   Genes: TAZ1 [YPR140W]
   Evidence: PMID 22345606

993. MLCL (1-16:0, 2-18:1, 4-16:1):PC (1-16:1, 2-18:1) acyltransferase, mitochondrial membrane (r_2785)
   monolysocardiolipin (1-16:0, 2-18:1, 4-16:1) + phosphatidylcholine (1-16:1, 2-18:1) <-> cardiolipin (1-16:0, 2-18:1, 3-18:1, 4-16:1) + 1-acylglycerophosphocholine (16:1)  (mitochondrial membrane)
   Genes: TAZ1 [YPR140W]
   Evidence: PMID 22345606

994. MLCL (1-16:0, 2-18:1, 4-16:1):PC (1-18:0, 2-18:1) acyltransferase, mitochondrial membrane (r_2786)
   monolysocardiolipin (1-16:0, 2-18:1, 4-16:1) + phosphatidylcholine (1-18:0, 2-18:1) <-> cardiolipin (1-16:0, 2-18:1, 3-18:1, 4-16:1) + 1-acylglycerophosphocholine (18:0)  (mitochondrial membrane)
   Genes: TAZ1 [YPR140W]
   Evidence: PMID 22345606

995. MLCL (1-16:0, 2-18:1, 4-18:1):PC (1-18:0, 2-16:1) acyltransferase, mitochondrial membrane (r_2790)
   monolysocardiolipin (1-16:0, 2-18:1, 4-18:1) + phosphatidylcholine (1-18:0, 2-16:1) <-> cardiolipin (1-16:0, 2-18:1, 3-16:1, 4-18:1) + 1-acylglycerophosphocholine (18:0)  (mitochondrial membrane)
   Genes: TAZ1 [YPR140W]
   Evidence: PMID 22345606

996. CL (1-16:0, 2-18:1, 3-16:1, 4-18:1) phospholipase (1-position), mitochondrial membrane (r_2601)
   cardiolipin (1-16:0, 2-18:1, 3-16:1, 4-18:1) + H2O -> monolysocardiolipin (2-18:1, 3-16:1, 4-18:1) + palmitate + H+  (mitochondrial membrane)
   Genes: CLD1 [YGR110W]
   Evidence: PMID 22345606

997. MLCL (2-18:1, 3-16:1, 4-18:1):PC (1-16:1, 2-18:1) acyltransferase, mitochondrial membrane (r_2713)
   monolysocardiolipin (2-18:1, 3-16:1, 4-18:1) + phosphatidylcholine (1-16:1, 2-18:1) <-> cardiolipin (1-18:1, 2-18:1, 3-16:1, 4-18:1) + 1-acylglycerophosphocholine (16:1)  (mitochondrial membrane)
   Genes: TAZ1 [YPR140W]
   Evidence: PMID 22345606

998. MLCL (2-18:1, 3-16:0, 4-18:1):PC (1-16:1, 2-18:1) acyltransferase, mitochondrial membrane (r_2705)
   monolysocardiolipin (2-18:1, 3-16:0, 4-18:1) + phosphatidylcholine (1-16:1, 2-18:1) <-> cardiolipin (1-18:1, 2-18:1, 3-16:0, 4-18:1) + 1-acylglycerophosphocholine (16:1)  (mitochondrial membrane)
   Genes: TAZ1 [YPR140W]
   Evidence: PMID 22345606

999. MLCL (1-16:0, 2-16:1, 4-18:1):PC (1-16:1, 2-18:1) acyltransferase, mitochondrial membrane (r_2729)
   monolysocardiolipin (1-16:0, 2-16:1, 4-18:1) + phosphatidylcholine (1-16:1, 2-18:1) <-> cardiolipin (1-16:0, 2-16:1, 3-18:1, 4-18:1) + 1-acylglycerophosphocholine (16:1)  (mitochondrial membrane)
   Genes: TAZ1 [YPR140W]
   Evidence: PMID 22345606

1000. MLCL (1-16:1, 2-16:1, 4-18:1):PC (1-16:1, 2-18:1) acyltransferase, mitochondrial membrane (r_2745)
   monolysocardiolipin (1-16:1, 2-16:1, 4-18:1) + phosphatidylcholine (1-16:1, 2-18:1) <-> cardiolipin (1-16:1, 2-16:1, 3-18:1, 4-18:1) + 1-acylglycerophosphocholine (16:1)  (mitochondrial membrane)
   Genes: TAZ1 [YPR140W]
   Evidence: PMID 22345606

1001. MLCL (1-18:0, 2-16:1, 4-18:1):PC (1-16:1, 2-18:1) acyltransferase, mitochondrial membrane (r_2761)
   monolysocardiolipin (1-18:0, 2-16:1, 4-18:1) + phosphatidylcholine (1-16:1, 2-18:1) <-> cardiolipin (1-18:0, 2-16:1, 3-18:1, 4-18:1) + 1-acylglycerophosphocholine (16:1)  (mitochondrial membrane)
   Genes: TAZ1 [YPR140W]
   Evidence: PMID 22345606

1002. MLCL (1-18:1, 2-16:1, 4-18:1):PC (1-16:1, 2-18:1) acyltransferase, mitochondrial membrane (r_2777)
   monolysocardiolipin (1-18:1, 2-16:1, 4-18:1) + phosphatidylcholine (1-16:1, 2-18:1) <-> cardiolipin (1-18:1, 2-16:1, 3-18:1, 4-18:1) + 1-acylglycerophosphocholine (16:1)  (mitochondrial membrane)
   Genes: TAZ1 [YPR140W]
   Evidence: PMID 22345606

1003. MLCL (1-16:0, 2-18:1, 4-18:1):PC (1-16:1, 2-16:1) acyltransferase, mitochondrial membrane (r_2789)
   monolysocardiolipin (1-16:0, 2-18:1, 4-18:1) + phosphatidylcholine (1-16:1, 2-16:1) <-> cardiolipin (1-16:0, 2-18:1, 3-16:1, 4-18:1) + 1-acylglycerophosphocholine (16:1)  (mitochondrial membrane)
   Genes: TAZ1 [YPR140W]
   Evidence: PMID 22345606

1004. MLCL (1-16:0, 2-18:1, 4-18:1):PC (1-16:0, 2-16:1) acyltransferase, mitochondrial membrane (r_2788)
   monolysocardiolipin (1-16:0, 2-18:1, 4-18:1) + phosphatidylcholine (1-16:0, 2-16:1) <-> cardiolipin (1-16:0, 2-18:1, 3-16:1, 4-18:1) + 1-acylglycerophosphocholine (16:0)  (mitochondrial membrane)
   Genes: TAZ1 [YPR140W]
   Evidence: PMID 22345606

1005. MLCL (1-16:0, 2-18:1, 4-18:1):PC (1-18:1, 2-16:1) acyltransferase, mitochondrial membrane (r_2791)
   monolysocardiolipin (1-16:0, 2-18:1, 4-18:1) + phosphatidylcholine (1-18:1, 2-16:1) <-> cardiolipin (1-16:0, 2-18:1, 3-16:1, 4-18:1) + 1-acylglycerophosphocholine (18:1)  (mitochondrial membrane)
   Genes: TAZ1 [YPR140W]
   Evidence: PMID 22345606

1006. MLCL (1-16:0, 2-18:1, 4-18:1):PC (1-18:1, 2-18:1) acyltransferase, mitochondrial membrane (r_2795)
   monolysocardiolipin (1-16:0, 2-18:1, 4-18:1) + phosphatidylcholine (1-18:1, 2-18:1) <-> cardiolipin (1-16:0, 2-18:1, 3-18:1, 4-18:1) + 1-acylglycerophosphocholine (18:1)  (mitochondrial membrane)
   Genes: TAZ1 [YPR140W]
   Evidence: PMID 22345606

1007. MLCL (1-16:1, 2-18:1, 4-18:1):PC (1-18:1, 2-18:1) acyltransferase, mitochondrial membrane (r_2811)
   monolysocardiolipin (1-16:1, 2-18:1, 4-18:1) + phosphatidylcholine (1-18:1, 2-18:1) <-> cardiolipin (1-16:1, 2-18:1, 3-18:1, 4-18:1) + 1-acylglycerophosphocholine (18:1)  (mitochondrial membrane)
   Genes: TAZ1 [YPR140W]
   Evidence: PMID 22345606

1008. lysoPC acyltransferase (1-18:1, 2-16:1), mitochondrial membrane (r_2818)
   1-acylglycerophosphocholine (18:1) + palmitoleoyl-CoA -> coenzyme A + phosphatidylcholine (1-18:1, 2-16:1)  (mitochondrial membrane)

1009. lysoPC acyltransferase (1-18:1, 2-18:1), mitochondrial membrane (r_2819)
   1-acylglycerophosphocholine (18:1) + oleoyl-CoA -> coenzyme A + phosphatidylcholine (1-18:1, 2-18:1)  (mitochondrial membrane)

1010. MLCL (1-16:1, 2-18:1, 4-18:1):PC (1-16:0, 2-18:1) acyltransferase, mitochondrial membrane (r_2808)
   monolysocardiolipin (1-16:1, 2-18:1, 4-18:1) + phosphatidylcholine (1-16:0, 2-18:1) <-> cardiolipin (1-16:1, 2-18:1, 3-18:1, 4-18:1) + 1-acylglycerophosphocholine (16:0)  (mitochondrial membrane)
   Genes: TAZ1 [YPR140W]
   Evidence: PMID 22345606

1011. MLCL (1-16:0, 2-18:1, 4-18:1):PC (1-16:0, 2-18:1) acyltransferase, mitochondrial membrane (r_2792)
   monolysocardiolipin (1-16:0, 2-18:1, 4-18:1) + phosphatidylcholine (1-16:0, 2-18:1) <-> cardiolipin (1-16:0, 2-18:1, 3-18:1, 4-18:1) + 1-acylglycerophosphocholine (16:0)  (mitochondrial membrane)
   Genes: TAZ1 [YPR140W]
   Evidence: PMID 22345606

1012. lysoPC acyltransferase (1-16:0, 2-16:1), mitochondrial membrane (r_2812)
   1-acylglycerophosphocholine (16:0) + palmitoleoyl-CoA -> coenzyme A + phosphatidylcholine (1-16:0, 2-16:1)  (mitochondrial membrane)

1013. lysoPC acyltransferase (1-16:0, 2-18:1), mitochondrial membrane (r_2813)
   1-acylglycerophosphocholine (16:0) + oleoyl-CoA -> coenzyme A + phosphatidylcholine (1-16:0, 2-18:1)  (mitochondrial membrane)

1014. MLCL (1-16:0, 2-18:1, 4-18:1):PC (1-16:1, 2-18:1) acyltransferase, mitochondrial membrane (r_2793)
   monolysocardiolipin (1-16:0, 2-18:1, 4-18:1) + phosphatidylcholine (1-16:1, 2-18:1) <-> cardiolipin (1-16:0, 2-18:1, 3-18:1, 4-18:1) + 1-acylglycerophosphocholine (16:1)  (mitochondrial membrane)
   Genes: TAZ1 [YPR140W]
   Evidence: PMID 22345606

1015. MLCL (1-16:1, 2-18:1, 4-18:1):PC (1-16:1, 2-18:1) acyltransferase, mitochondrial membrane (r_2809)
   monolysocardiolipin (1-16:1, 2-18:1, 4-18:1) + phosphatidylcholine (1-16:1, 2-18:1) <-> cardiolipin (1-16:1, 2-18:1, 3-18:1, 4-18:1) + 1-acylglycerophosphocholine (16:1)  (mitochondrial membrane)
   Genes: TAZ1 [YPR140W]
   Evidence: PMID 22345606

1016. lysoPC acyltransferase (1-16:1, 2-16:1), mitochondrial membrane (r_2814)
   1-acylglycerophosphocholine (16:1) + palmitoleoyl-CoA -> coenzyme A + phosphatidylcholine (1-16:1, 2-16:1)  (mitochondrial membrane)

1017. lysoPC acyltransferase (1-16:1, 2-18:1), mitochondrial membrane (r_2815)
   1-acylglycerophosphocholine (16:1) + oleoyl-CoA -> coenzyme A + phosphatidylcholine (1-16:1, 2-18:1)  (mitochondrial membrane)

1018. MLCL (1-16:1, 2-18:1, 4-18:1):PC (1-18:0, 2-18:1) acyltransferase, mitochondrial membrane (r_2810)
   monolysocardiolipin (1-16:1, 2-18:1, 4-18:1) + phosphatidylcholine (1-18:0, 2-18:1) <-> cardiolipin (1-16:1, 2-18:1, 3-18:1, 4-18:1) + 1-acylglycerophosphocholine (18:0)  (mitochondrial membrane)
   Genes: TAZ1 [YPR140W]
   Evidence: PMID 22345606

1019. MLCL (1-16:0, 2-18:1, 4-18:1):PC (1-18:0, 2-18:1) acyltransferase, mitochondrial membrane (r_2794)
   monolysocardiolipin (1-16:0, 2-18:1, 4-18:1) + phosphatidylcholine (1-18:0, 2-18:1) <-> cardiolipin (1-16:0, 2-18:1, 3-18:1, 4-18:1) + 1-acylglycerophosphocholine (18:0)  (mitochondrial membrane)
   Genes: TAZ1 [YPR140W]
   Evidence: PMID 22345606

1020. lysoPC acyltransferase (1-18:0, 2-16:1), mitochondrial membrane (r_2816)
   1-acylglycerophosphocholine (18:0) + palmitoleoyl-CoA -> coenzyme A + phosphatidylcholine (1-18:0, 2-16:1)  (mitochondrial membrane)

1021. lysoPC acyltransferase (1-18:0, 2-18:1), mitochondrial membrane (r_2817)
   1-acylglycerophosphocholine (18:0) + oleoyl-CoA -> coenzyme A + phosphatidylcholine (1-18:0, 2-18:1)  (mitochondrial membrane)

1022. CL (1-16:0, 2-16:1, 3-16:0, 4-16:1) phospholipase (3-position), mitochondrial membrane (r_2602)
   cardiolipin (1-16:0, 2-16:1, 3-16:0, 4-16:1) + H2O -> monolysocardiolipin (1-16:0, 2-16:1, 4-16:1) + palmitate + H+  (mitochondrial membrane)
   Genes: CLD1 [YGR110W]
   Evidence: PMID 22345606

1023. CL synthase (1-16:1, 2-16:1, 3-16:0, 4-16:1), mitochondrial membrane (r_2554)
   CDP-diacylglycerol (1-16:1, 2-16:1) + phosphatidylglycerol (1-16:0, 2-16:1) -> CMP + H+ + cardiolipin (1-16:1, 2-16:1, 3-16:0, 4-16:1)  (mitochondrial membrane)
   Genes: CRD1 [YDL142C]
   Evidence: PMID 22345606

1024. CL synthase (1-18:0, 2-16:1, 3-16:0, 4-16:1), mitochondrial membrane (r_2560)
   CDP-diacylglycerol (1-18:0, 2-16:1) + phosphatidylglycerol (1-16:0, 2-16:1) -> CMP + H+ + cardiolipin (1-18:0, 2-16:1, 3-16:0, 4-16:1)  (mitochondrial membrane)
   Genes: CRD1 [YDL142C]
   Evidence: PMID 22345606

1025. CL (1-18:0, 2-16:1, 3-16:0, 4-16:1) phospholipase (1-position), mitochondrial membrane (r_2590)
   cardiolipin (1-18:0, 2-16:1, 3-16:0, 4-16:1) + H2O -> monolysocardiolipin (2-16:1, 3-16:0, 4-16:1) + stearate + H+  (mitochondrial membrane)
   Genes: CLD1 [YGR110W]
   Evidence: PMID 22345606

1026. CL (1-18:0, 2-16:1, 3-16:0, 4-16:1) phospholipase (3-position), mitochondrial membrane (r_2608)
   cardiolipin (1-18:0, 2-16:1, 3-16:0, 4-16:1) + H2O -> monolysocardiolipin (1-18:0, 2-16:1, 4-16:1) + palmitate + H+  (mitochondrial membrane)
   Genes: CLD1 [YGR110W]
   Evidence: PMID 22345606

1027. CL synthase (1-18:1, 2-16:1, 3-16:0, 4-16:1), mitochondrial membrane (r_2566)
   CDP-diacylglycerol (1-18:1, 2-16:1) + phosphatidylglycerol (1-16:0, 2-16:1) -> CMP + H+ + cardiolipin (1-18:1, 2-16:1, 3-16:0, 4-16:1)  (mitochondrial membrane)
   Genes: CRD1 [YDL142C]
   Evidence: PMID 22345606

1028. CL synthase (1-16:0, 2-18:1, 3-16:0, 4-16:1), mitochondrial membrane (r_2572)
   CDP-diacylglycerol (1-16:0, 2-18:1) + phosphatidylglycerol (1-16:0, 2-16:1) -> CMP + H+ + cardiolipin (1-16:0, 2-18:1, 3-16:0, 4-16:1)  (mitochondrial membrane)
   Genes: CRD1 [YDL142C]
   Evidence: PMID 22345606

1029. CL (1-16:0, 2-18:1, 3-16:0, 4-16:1) phospholipase (1-position), mitochondrial membrane (r_2596)
   cardiolipin (1-16:0, 2-18:1, 3-16:0, 4-16:1) + H2O -> monolysocardiolipin (2-18:1, 3-16:0, 4-16:1) + palmitate + H+  (mitochondrial membrane)
   Genes: CLD1 [YGR110W]
   Evidence: PMID 22345606

1030. CL (1-16:0, 2-18:1, 3-16:0, 4-16:1) phospholipase (3-position), mitochondrial membrane (r_2614)
   cardiolipin (1-16:0, 2-18:1, 3-16:0, 4-16:1) + H2O -> monolysocardiolipin (1-16:0, 2-18:1, 4-16:1) + palmitate + H+  (mitochondrial membrane)
   Genes: CLD1 [YGR110W]
   Evidence: PMID 22345606